Analgesics, Opioid
organism not stated, Comparative Toxicogenomics Database, MeSH D000701

Interactions in context:
- [CCK protein alternative form results in increased activity of CCKBR protein] which results in decreased susceptibility to Analgesics, Opioid (PMID 11880531)
